EC 5.3.99.4: prostaglandin-I synthase (BRENDA) (part 2 of 2)
Reaction: (5Z,13E,15S)-9alpha,11alpha-epidioxy-15-hydroxyprosta-5,13-dienoate = (5Z,13E,15S)-6,9alpha-epoxy-11alpha,15-dihydroxyprosta-5,13-dienoate

Protein in Sus scrofa: studied in [Haurand 1992, Wlodawer 1979, Beitz 1980, Ullrich 1981, Salmon 1982, Tai 1982, Graf 1982, Graf 1983, Ullrich 1994, Tanabe 1995, Hein 2009]
Reaction and mechanism in Sus scrofa: (5Z,13E,15S)-9alpha,11alpha-epidioxy-15-hydroxyprosta-5,13-dienoate = (5Z,13E,15S)-6,9alpha-epoxy-11alpha,15-dihydroxyprosta-5,13-dienoate (mechanism) [Haurand 1992, Ullrich 1994, Tanabe 1995]; (5Z,13E,15S)-9alpha,11alpha-epidioxy-15-hydroxyprosta-5,13-dienoate = (5Z,13E,15S)-6,9alpha-epoxy-11alpha,15-dihydroxyprosta-5,13-dienoate (prostaglandin endoperoxyde PGH2 prostacyclin PGI2 , a mechanism with the participation of a heme-thiolate protein is proposed) [Ullrich 1981]
Natural substrates and products in Sus scrofa: Prostaglandin H2 -> ? (formation of prostaglandin I2 which is a powerful vasodilator and the most potent naturally occuring inhibitor of platlet aggregation. An imbalance in the ratio of prostaglandin I2 to thromboxane A2, a compound that has opposite biological properties may reflect some of the changes occuring in various pathological situations including thrombosis and ischemia) [Tanabe 1995]; Prostaglandin H2 -> Prostaglandin I2 [Hein 2009]
Substrates and products in Sus scrofa: 5-trans-Prostaglandin H2 -> ? [Haurand 1992]; prostaglandin G2 -> prostaglandin I2 + 15-hydroperoxyprostacyclin [Haurand 1992, Ullrich 1994]; Prostaglandin H2 -> Prostaglandin I2 [Haurand 1992]; Prostaglandin H3 -> Prostaglandin I3 [Haurand 1992, Ullrich 1994]; Prostaglandin H2 -> Prostaglandin I2 (product: prostaglandin I2) [Wlodawer 1979, Beitz 1980, Ullrich 1981, Salmon 1982, Tai 1982, Graf 1982, Graf 1983, Ullrich 1994, Tanabe 1995]; prostaglandin G2 -> prostaglandin I2 + 15-hydroperoxyprostacyclin (product: 15-hydroperoxyprostacyclin decomposes to 6,15-diketo-prostaglandin F1alpha) [Salmon 1982]; Prostaglandin H2 -> Prostaglandin I2 (product: prostaglandin I2 is readily hydrolyzed to 6-keto-prostaglandin F1alpha) [Tai 1982]; 15-oxo-Prostaglandin H2 -> 15-oxo-Prostaglandin I2 + ? [Ullrich 1994]; 8-iso-Prostaglandin H2 -> ? [Ullrich 1994]
Cofactors in Sus scrofa: cytochrome P450 (cytochrome-P450 enzyme) [Haurand 1992, Graf 1983, Tanabe 1995]; heme (contains 1 heme per 49000 MW polypeptide chain) [Haurand 1992]
Activators (+) in Sus scrofa: High density lipoprotein cholesterol (1.0 mg/ml stimulates 21%. Lower concentrations inhibit, 16% inhibition by 0.25 mg/ml) [Beitz 1980]; Low density lipoprotein cholesterol (0.5 mg/ml stimulates 27%. Inhibition at higher concentrations) [Beitz 1980]
Inhibitors (-) in Sus scrofa: 2,4-Diamino-6-piperidinopyrimidine-3-oxide [Haurand 1992]; tranylcypromine [Haurand 1992, Ullrich 1981]; 15-hydroperoxy-5,8,11,13-eicosatetraenoic acid [Wlodawer 1979, Ullrich 1981, Salmon 1982]; Low density lipoprotein cholesterol (0.5 mg/ml stimulates 27%. Inhibition at higher concentrations. Maximal inhibition by 2 mg/ml, 64.2%) [Beitz 1980]; (1R,2S)-2-phenylcyclopropanamine [Ullrich 1994]; 6-(1-Piperidyl)-2,4-diaminopyrimidine (weak) [Ullrich 1994]; proinflammatory C-reactive protein, CRP, selectively inhibits endothelium-dependent PGI2-induced dilation of coronary arterioles through peroxynitrite-mediated tyrosine nitration of prostacyclin synthase [Hein 2009]; trans-2-phenyl cyclopropylamine [Hein 2009]
Specific activity in Sus scrofa: assay methods [Salmon 1982]; assay of prostacyclin synthase using [5,6-3H]prostaglandin H2 [Tai 1982]
Localisation in Sus scrofa: microsome [Haurand 1992, Wlodawer 1979, Beitz 1980, Ullrich 1981, Tai 1982, Graf 1982, Ullrich 1994]
Source tissue in Sus scrofa: aorta [Haurand 1992, Wlodawer 1979, Beitz 1980, Ullrich 1981, Tai 1982, Graf 1982, Graf 1983, Tanabe 1995]; artery (vascular) [Salmon 1982]; arteriole (coronary arteriole) [Hein 2009]
Subunits in Sus scrofa: x * 49200, SDS-PAGE [Graf 1982, Ullrich 1994]
Molecular weight in Sus scrofa: 49200 Da (x * 49200, SDS-PAGE) [Graf 1982, Ullrich 1994]; 52000 Da (determined by SDS-PAGE and Western Blot analysis) [Hein 2009]
pH optimum in Sus scrofa: 6.8-7.5 [Salmon 1982]
Thermal stability in Sus scrofa: 100 °C (5-7 min, destroys activity in crude enzyme extract) [Wlodawer 1979]
Stability in Sus scrofa: 6 M guanidine-HCl inactivates enzyme in crude extract [Wlodawer 1979]
Purification in Sus scrofa: partial [Salmon 1982]
Application in Sus scrofa: medicine (by impairing prostacyclin synthase function, and thus PGI2 release, C-reactive protein, CRP, could promote endothelial dysfunction and participate in the development of coronary artery disease) [Hein 2009]
Names used in Sus scrofa: PGI2 synthase [Hein 2009]; PGI2-S [Hein 2009]; prostacyclin synthase [Hein 2009]

Protein in Rattus norvegicus: studied in [McLennan 1991, Keith 2004, Fang 2006, Kawka 2007, Galan 2011, Tsai 2017]; Ptgis (Q62969) (expression in Mus musculus) [Wang 2007]; cyclic, pregnant, and pseudopregnant rats [Kengni 2007]; Ptgis (Q62969) (female Sprague-Dawley rat) [Gillio-Meina 2009]; Ptgis (Q62969) [Ishii 2009]
Natural substrates and products in Rattus norvegicus: Prostaglandin H2 -> Prostaglandin I2 [Keith 2004, Fang 2006, Gillio-Meina 2009, Ishii 2009, Galan 2011]
Substrates and products in Rattus norvegicus: Prostaglandin H2 -> Prostaglandin I2 (product: prostaglandin I2) [McLennan 1991]; prostaglandin H2 -> 6-keto prostaglandin F1-alpha [Keith 2004]
Cofactors in Rattus norvegicus: heme [Galan 2011]
Expression in Rattus norvegicus: interleukin-1beta (10 ng/ml, 24 h incubation) does not alter PGIS protein expression [Galan 2011]; up-regulated (angiotensin II (0.1 mM, 24 h incubation) induces PGIS mRNA expression. Pretreatment with losartan (0.01 mM), PD98059 (0.025 mM) or SB203580 (0.01 mM) prevents PGIS protein expression induced by the combination of angiotensin II and interleukin-1beta) [Galan 2011]
Localisation in Rattus norvegicus: cytoplasm [Gillio-Meina 2009]; nucleus [Gillio-Meina 2009]
Source tissue in Rattus norvegicus: skeletal muscle (tendon, fascia and arteries leading to the muscle) [McLennan 1991]; lung [Keith 2004]; brain (ischemic cortex, ipsilateral penumbra area, pyriform cortex, hippocampus, leptomeninges) [Fang 2006]; aorta (normal aortic endothelium. Co-distribution of prostaglandin cyclase and cyclooxygenase COX-1, with only minor expression of cyclooxygenase COX-2 in endothelium) [Kawka 2007]; endothelium (normal aortic endothelium. Co-distribution of prostaglandin cyclase and cyclooxygenase COX-1, with only minor expression of cyclooxygenase COX-2 in endothelium) [Kawka 2007]; uterine endometrium (of cyclic, pregnant, and pseudopregnant rats. Expression of prostacyclin synthase is increases during early pregnancy and decreases gradually from day 5.5 to 6.5. Later during pregnancy, expression of enzyme is maximal on day 12 and decrease to the end of pregnancy. During pseudopregnancy, both prostaglandin D synthase and prostacyclin synthase are increased in a time-dependent manner and are maximal at day 5. Both enzymes are found in luminal as well as glandular epithelial cells and in stroma during late pregnancy) [Kengni 2007]; endometrium [Gillio-Meina 2009]; glandular epithelium [Gillio-Meina 2009]; aortic adventitial fibroblast [Galan 2011]; HAoAF cell [Galan 2011]; olfactory ensheathing cell [Tsai 2017]
Variants in Rattus norvegicus: specific transgenic expression of prostacyclin synthase in mouse kidney results in increased in urinary 6-keto-prostaglandin F1alpha. Transgenic mice demonstrate endotoxemia-related acute kidney injury with low doses of lipopolysaccharide, which do not alter wild-type glomerular filtration rate. They also show increase in renal cAMP content [Wang 2007]
Molecular weight in Rattus norvegicus: 56000 Da (monomer, SDS-PAGE, Western Blot) [Fang 2006]; 56500 Da (determined by SDS-PAGE and Western Blot analysis) [Gillio-Meina 2009]; 52000 Da (determined by SDS-PAGE and Western Blot analysis) [Ishii 2009]
Cloning in Rattus norvegicus: expression in alveolar and airway epithelial cells from Mus musculus [Keith 2004]; expression in HEK 293 cells [Fang 2006]; specific transgenic expression in mouse kidney using rat KSP-cadherin promoter [Wang 2007]; GFP-tagged cDNA containing the full-length rat prostacyclin synthase gene is inserted into an adenoviral DNA construct for in vitro gene transfer to murine and human mesenchymal stem cells [Ishii 2009]
Application in Rattus norvegicus: medicine (manipulation of prostaglandin production distal to cyclooxygenase significantly reduces lung carcinogenesis in a tobacco smoke exposure model) [Keith 2004]; medicine (prostaglandin-I synthase protects the brain by enhancing prostaglandin I2 synthesis and creating a favorable prostaglandin I2/thromboxane A2 ratio, prostaglandin-I synthase expression after ischemic insult is important in promoting neuronal cell survival) [Fang 2006]; medicine (synthesis of prostaglandin by enzyme contributes to renal protection against endotoxemia-related acute kidney injury) [Wang 2007]; medicine (sustained release of prostaglandin I2 enhances the proangiogenic function of mesenchymal stem cells and subsequent muscle cell regrowth in the ischemic tissue suggesting potential therapeutic benefits of cell-based gene therapy for critical limb ischemia) [Ishii 2009]
Names used in Rattus norvegicus: prostacyclin synthase [Keith 2004, Fang 2006, Gillio-Meina 2009, Ishii 2009, Tsai 2017]; PGIS [Fang 2006, Galan 2011, Tsai 2017]; prostacyclin/PGI2 synthase [Fang 2006]; Ptgis [Wang 2007, Gillio-Meina 2009]; PGI synthase [Gillio-Meina 2009]; PGI2 synthase [Galan 2011]; Prostaglandin I2 synthase [Galan 2011]

Protein in Mus musculus: studied in [Wu 2005, Pakrasi 2008, Cyrus 2010]; diabetic C57BL6 mice [Nie 2006]; transgenic mice are developed using a construct consisting of the human SP-C promotor and full-length rat prostacyclin synthase cDNA [Keith 2010]
Natural substrates and products in Mus musculus: Prostaglandin H2 -> Prostaglandin I2 [Wu 2005, Cyrus 2010, Keith 2010]
Cofactors in Mus musculus: heme [Wu 2005]
Inhibitors (-) in Mus musculus: U51605 (culture of embryo in presence of U51605 decreases the implantation rate) [Pakrasi 2008]
Expression in Mus musculus: down-regulated (after 16 weeks the prostacyclin synthase mRNA levels are reduced) [Cyrus 2010]; up-regulated (after 8 weeks on fat diet, aortic arches from low-density lipoprotein receptor deficient, LDL r-KO, mice shows a significant increase in prostacyclin synthase levels) [Cyrus 2010]; up-regulated (for overexpression of prostacyclin synthase transgenic mice, carrying the rat prostacyclin synthase gene, are developed) [Keith 2010]
Localisation in Mus musculus: membrane (anchors to the membrane with a single N-terminal transmembrane domain, the bulk of the enzyme is located at the cytosolic side of ER) [Wu 2005]
Source tissue in Mus musculus: blastocyst [Wu 2005]; embryo [Wu 2005, Pakrasi 2008]; oviduct [Wu 2005]; vascular endothelial cell [Wu 2005]; vascular smooth muscle cell [Wu 2005]; aorta (significant suppression of enzyme activity in parallel with increased superoxide and enzyme nitration in the aortas of diabetic C57BL6 mice, but less effect in diabetic mice either lacking endothelial nitric oxide synthase or overexpressing human superoxide dismutase) [Nie 2006]; aorta (atherosclerotic aorta) [Cyrus 2010]; lung [Keith 2010]
Application in Mus musculus: medicine (significant suppression of enzyme activity in parallel with increased superoxide and enzyme nitration in the aortas of diabetic C57BL6 mice, but less effect in diabetic mice either lacking endothelial nitric oxide synthase or overexpressing human superoxide dismutase) [Nie 2006]; medicine (after culture of embryos in presence of the selective cyclooxygenase-1 inhibitor SC560, the selective cyclooxygenase-2 inhibitor NS398, or the selective prostacyclin synthase inhibitor U51605 in a 48-h culture, the implantation rate decreases with exposure to either the cyclooxygenase-2 inhibitor of the prostaglandin-I synthase inhibitor, which is increased further after supplementation with prostaglandin I2. The level of prostaglandin I2 is also higher at the 8-16 cell stage, compaction and blastocyst stage than prostaglandin E2) [Pakrasi 2008]; medicine (it is hypothesized that the combination of prostacyclin synthase overexpression and epidermal growth factor receptor tyrosine kinase inhibitor, EGFR TKI, would lead to augmented chemoprevention for lung cancer) [Keith 2010]
Names used in Mus musculus: PGIS [Wu 2005, Cyrus 2010, Keith 2010]; prostacyclin synthase [Wu 2005, Cyrus 2010, Keith 2010]

Protein in Danio rerio: studied in [Li 2008, Chao 2011]
Reaction and mechanism in Danio rerio: (5Z,13E,15S)-9alpha,11alpha-epidioxy-15-hydroxyprosta-5,13-dienoate = (5Z,13E,15S)-6,9alpha-epoxy-11alpha,15-dihydroxyprosta-5,13-dienoate (radical-mediated isomerizytion with high product fidelity) [Li 2008]
Cofactors in Danio rerio: heme (heme conformation and heme protein matrix interactions for human and zebrafish enzymes in the presence and absence of ligands, overview. The heme group is in the ferric, six-coordinate, low-spin state for both resting and ligand-bound enzymes of boh species. Drastically different RR shifts with heme conformational changes in both hPGIS and zPGIS upon different ligand bindings, suggesting that PGIS exhibits a ligand-specific heme conformational change to accommodate the substrate binding) [Chao 2011]
Inhibitors (-) in Danio rerio: minoxidil [Li 2008]; clotrimazole (1-(o-chloro-alpha,alpha-diphenylbenzyl)imidazole) [Chao 2011]; miconazole (i.e. 1-[2,4-dichloro-beta-[(2,4-dichlorobenzyl)oxy]phenyl]imidazole) [Chao 2011]; minoxidil (6-(1-piperidyl)-2,4-diaminopyrimidine 3-oxide) [Chao 2011]
Function in Danio rerio: structure-function relationship analysis by a combination of resonance Raman spectroscopy and molecular dynamics simulation approaches using prostaglandin H2 analogues U46619 or (Z)-7-[(1S,4R,5R,6S)-5-[(E,3S)-3-hydroxyoct-1-enyl]-3-oxabicyclo[2.2.1]heptan-6-yl]hept-5-enoic acid, U51605 or 9alpha,11alpha-azoprosta-5Z,13E-dien-1-oic acid, and U44069 or (Z)-7-[(1R,4S,5R,6S)-6-[(E,3S)-3-hydroxyoct-1-enyl]-3-oxabicyclo[2.2.1]heptan-5-yl]hept-5-enoic acid and inhibitors minoxidil, clotrimazole, miconazole, overview [Chao 2011]
Crystal structure in Danio rerio: recombinant protein without ligand, in complex with inhibitor minoxidil, or with substrate analogue U51605. Upon stereo-specific binding of substrate, conformational changes take place at the proximal side and in the heme itself. Mechanism is a radical-mediated isomerization with high product fidelity [Li 2008]
Cloning in Danio rerio: expression in Escherichia coli [Li 2008]; recombinant expression of C-terminally His4-tagged enzyme with the first 16 amino acid residues in the N-terminal transmembrane domain replaced with a hydrophilic sequence, MAKKTSS, in Escherichia coli strain BL21/(DE3)pLys [Chao 2011]
Purification in Danio rerio: recombinant enzyme [Li 2008]; recombinant C-terminally His4-tagged modified enzyme from Escherichia coli strain BL21/(DE3)pLys by nickel affinity chromatography and carboxymethyl cation exchange chromatography to homogeneity [Chao 2011]
Names used in Danio rerio: PGIS [Chao 2011]; prostacyclin synthase [Chao 2011]

Protein in Ovis aries: ram [McNamara 1984, Ham 1979]
Substrates and products in Ovis aries: Prostaglandin H2 -> Prostaglandin I2 (product: prostaglandin I2) [McNamara 1984, Ham 1979]
Localisation in Ovis aries: microsome [McNamara 1984, Ham 1979]
Source tissue in Ovis aries: seminal vesicle [Ham 1979]
Storage in Ovis aries: -90°C, gradual loss of activity of enzyme in crude extract [Ham 1979]
Oxidation stability in Ovis aries: destructive action of a nascent oxidizing agent released from prostaglandin G1, 15-hydroperoxy-prostaglandin E1, 15-hydroperoxy-5,8,11,13-eicosatetraenoic acid, and 12-hydroxy-5,8,10,14-eicosatetraenoic acid is prevented by 2-aminomethyl-4-tert-6-iodophenol [Ham 1979]

Protein in Canis lupus familiaris: studied in [McNamara 1984, Kawka 2007]
Substrates and products in Canis lupus familiaris: Prostaglandin H2 -> Prostaglandin I2 (product: prostaglandin I2) [McNamara 1984]
Source tissue in Canis lupus familiaris: aorta (normal aortic endothelium. Prostaglandin cyclase, cyclooxygenase COX-1 and thromboxane synthase are widely distributed throughout the endothelium. There is greater co-distribution of prostacyclin synthase with isoform COX-1 compared to isoform COX-2) [Kawka 2007]; endothelium (normal aortic endothelium. Prostaglandin cyclase, cyclooxygenase COX-1 and thromboxane synthase are widely distributed throughout the endothelium. There is greater co-distribution of prostacyclin synthase with isoform COX-1 compared to isoform COX-2) [Kawka 2007]; lung (extensive co-localization of prostacyclin synthase and cyclooxygenase COX-2) [Kawka 2007]

References:
[McNamara 1984] McNamara, D.B.; Hussey, J.L.; Kerstein, M.D.; Rosenson, R.S.; Hyman, A.L.; Kadowitz, P.J. Modulation of prostacyclin synthetase and unmasking of PGE2 isomerase in bovine coronary arterial microsomes (1984), Biochem. Biophys. Res. Commun., 118, 33-39.
[Haurand 1992] Haurand, M.; Ullrich, V. Thromboxane synthase and prostacyclin synthase as P-450 enzymes with regard to the mechanisms of PGI2 and TXA2 biosynthesis (1992), Front. Biotransform., 6, 183-199.
[Wlodawer 1979] Wlodawer, P.; Hammarström, S. Some properties of prostacyclin synthase from pig aorta (1979), FEBS Lett., 97, 32-36.
[Ham 1979] Ham, E.A.; Egan, R.W.; Soderman, D.D.; Gale, P.H.; Kuehl, F.A. Peroxidase-dependent deactivation of prostacyclin synthetase (1979), J. Biol. Chem., 254, 2191-2194.
[Beitz 1980] Beitz, J.; Forster, W. Influence of human low density and high density lipoprotein cholesterol on the in vitro prostaglandin I2 synthetase activity (1980), Biochim. Biophys. Acta, 620, 352-355.
[Ullrich 1981] Ullrich, V.; Castle, L.; Weber, P. Spectral evidence for the cytochrome P450 nature of prostacyclin synthetase (1981), Biochem. Pharmacol., 30, 2033-2036.
[Salmon 1982] Salmon, J.A.; Flower, R.J. Preparation and assay of prostacyclin synthase (1982), Methods Enzymol., 86, 91-99.
[Tai 1982] Tai, H.H.; Sih, C.J. Assay of prostacyclin synthase using [5,6-3H]PGH2 (1982), Methods Enzymol., 86, 99-105.
[Graf 1982] Graf, H.; Ullrich, V. Prostacyclin synthase as a cytochrome P450 enzyme (1982), Dev. Biochem., 23, 103-106.
[Graf 1983] Graf, H.; Ruf, H.H.; Ullrich, V. Die Prostacyclin-Synthase, ein Cytochrom-P450-Enzym (1983), Angew. Chem., 95, 497-498.
[Ullrich 1994] Ullrich, V.; Brugger, R. Prostacyclin- und Thromboxan-Synthase, neue Aspekte der Katalyse durch Hämthiolat-Enzyme (1994), Angew. Chem., 106, 1987-1996.
[Tanabe 1995] Tanabe, T.; Ullrich, V. Prostacyclin and thromboxane synthases (1995), J. Lipid Mediat. Cell Signal., 12, 243-255.
[McLennan 1991] McLennan, I.S.; MacDonald, R.E. Prostaglandin synthetase and prostacyclin synthetase in mature rat skeletal muscles: immunohistochemical localisation to arterioles, tendons and connective tissues (1991), J. Anat., 178, 243-253.
[Wu 2005] Wu, K.K.; Liou, J.Y. Cellular and molecular biology of prostacyclin synthase (2005), Biochem. Biophys. Res. Commun., 338, 45-52.
[Keith 2004] Keith, R.L.; Miller, Y.E.; Hudish, T.M.; Girod, C.E.; Sotto-Santiago, S.; Franklin, W.A.; Nemenoff, R.A.; March, T.H.; Nana-Sinkam, S.P.; Geraci, M.W. Pulmonary prostacyclin synthase overexpression chemoprevents tobacco smoke lung carcinogenesis in mice (2004), Cancer Res., 64, 5897-5904.
[Fang 2006] Fang, Y.C.; Wu, J.S.; Chen, J.J.; Cheung, W.M.; Tseng, P.H.; Tam, K.B.; Shyue, S.K.; Lin, T.N. Induction of prostacyclin/PGI(2) synthase expression after cerebral ischemia-reperfusion (2006), J. Cereb. Blood Flow Metab., 26, 491-501.
[Wang 2007] Wang, W.; Zolty, E.; Falk, S.; Summer, S.; Stearman, R.; Geraci, M.; Schrier, R. Prostacyclin in endotoxemia-induced acute kidney injury: cyclooxygenase inhibition and renal prostacyclin synthase transgenic mice (2007), Am. J. Physiol. Renal Physiol., 293, F1131-F1136.
[Kawka 2007] Kawka, D.W.; Ouellet, M.; Hetu, P.; Singer, I.I.; Riendeau, D. Double-label expression studies of prostacyclin synthase, thromboxane synthase and COX isoforms in normal aortic endothelium (2007), Biochim. Biophys. Acta, 1771, 45-54.
[Nie 2006] Nie, H.; Wu, J.L.; Zhang, M.; Xu, J.; Zou, M.H. Endothelial nitric oxide synthase-dependent tyrosine nitration of prostacyclin synthase in diabetes in vivo (2006), Diabetes, 55, 3133-3141.
[Li 2008] Li, Y.C.; Chiang, C.W.; Yeh, H.C.; Hsu, P.Y.; Whitby, F.G.; Wang, L.H.; Chan, N.L. Structures of prostacyclin synthase and its complexes with substrate-analog and inhibitor reveal a ligand-specific heme conformation change (2008), J. Biol. Chem., 283, 2917-2926.
[Kengni 2007] Kengni, J.H.; St-Louis, I.; Parent, S.; Leblanc, V.; Shooner, C.; Asselin, E. Regulation of prostaglandin D synthase and prostacyclin synthase in the endometrium of cyclic, pregnant, and pseudopregnant rats and their regulation by sex steroids (2007), J. Endocrinol., 195, 301-311.
[Pakrasi 2008] Pakrasi, P.L.; Jain, A.K. Cyclooxygenase-2-derived endogenous prostacyclin reduces apoptosis and enhances embryo viability in mouse (2008), Prostaglandins Leukot. Essent. Fatty Acids, 79, 27-33.
[Gillio-Meina 2009] Gillio-Meina, C.; Phang, S.H.; Mather, J.P.; Knight, B.S.; Kennedy, T.G. Expression patterns and role of prostaglandin-endoperoxide synthases, prostaglandin E synthases, prostacyclin synthase, prostacyclin receptor, peroxisome proliferator-activated receptor delta and retinoid x receptor alpha in rat endometrium during artificially-induced decidualization (2009), Reproduction, 137, 537-552.
[Ishii 2009] Ishii, M.; Numaguchi, Y.; Okumura, K.; Kubota, R.; Ma, X.; Murakami, R.; Naruse, K.; Murohara, T. Mesenchymal stem cell-based gene therapy with prostacyclin synthase enhanced neovascularization in hindlimb ischemia (2009), Atherosclerosis, 206, 109-118.
[Cyrus 2010] Cyrus, T.; Ding, T.; Pratico, D. Expression of thromboxane synthase, prostacyclin synthase and thromboxane receptor in atherosclerotic lesions: correlation with plaque composition (2010), Atherosclerosis, 208, 376-381.
[Hein 2009] Hein, T.W.; Qamirani, E.; Ren, Y.; Kuo, L. C-reactive protein impairs coronary arteriolar dilation to prostacyclin synthase activation: role of peroxynitrite (2009), J. Mol. Cell. Cardiol., 47, 196-202.
[Keith 2010] Keith, R.L.; Karoor, V.; Mozer, A.B.; Hudish, T.M.; Le, M.; Miller, Y.E. Chemoprevention of murine lung cancer by gefitinib in combination with prostacyclin synthase overexpression (2010), Lung Cancer, 70, 37-42.
[Galan 2011] Galan, M.; Miguel, M.; Beltran, A.E.; Rodriguez, C.; Garcia-Redondo, A.B.; Rodriguez-Calvo, R.; Alonso, M.J.; Martinez-Gonzalez, J.; Salaices, M. Angiotensin II differentially modulates cyclooxygenase-2, microsomal prostaglandin E2 synthase-1 and prostaglandin I2 synthase expression in adventitial fibroblasts exposed to inflammatory stimuli (2011), J. Hypertens., 29, 529-536.
[Chao 2011] Chao, W.C.; Lu, J.F.; Wang, J.S.; Yang, H.C.; Chen, H.H.; Lan, Y.K.; Yu, Y.C.; Chou, P.T.; Wang, L.H. Probing the interaction between prostacyclin synthase and prostaglandin H2 analogues or inhibitors via a combination of resonance Raman spectroscopy and molecular dynamics simulation approaches (2011), J. Am. Chem. Soc., 133, 18870-18879.
[Tsai 2017] Tsai, M.J.; Huang, C.T.; Huang, Y.S.; Weng, C.F.; Shyue, S.K.; Huang, M.C.; Liou, D.Y.; Lin, Y.R.; Cheng, C.H.; Kuo, H.S.; Lin, Y.; Lee, M.J.; Huang, W.H.; Huang, W.C.; Cheng, H. Improving the regenerative potential of olfactory ensheathing cells by overexpressing prostacyclin synthetase and its application in spinal cord repair (2017), J. Biomed. Sci., 24, 34 .